Protein-protein interaction (PPI) network constructed using the STRING online database and Cytoscape software
Silencing of SPP1 Suppresses Progression of Tongue Cancer by Mediating the PI3K/Akt Signaling Pathway. Qiaoli Zhang, et al. Technol Cancer Res Treat. 2020;19:1533033820971306. PMC7672768, F2

The protein-protein interaction (PPI) network constructed using the STRING online database and Cytoscape software. A, The differentially expressed gene PPI network complex. The nodes denote proteins, and the edges denote the interaction of proteins. B-E, The clusters 1–4 for PPI were obtained by module analysis using the Cytoscape software (the degree of cutoff = 2, node score cutoff = 0.2, k-core = 2, and maximum depth = 100). The first 47 genes with high importance in the PPI network were screened out from B to E. They are IFI27, OASL, STAT1, IFI6, MMP1, MCM4, CHEK1, CCNE1, ISG15, RSAD2, TPX2, GBP1, TOP2A, KIF2C, PLAUR, SPP1, PLAU, CXCL12, CENPE, CDC20, MMP9, BST2, MKI67, CXCL8, CXCL1, IFI44, MMP13, IFI44 L, MMP3, TRIP13, COL14A1, COL7A1, COL1A2, COL4A5, COL5A2, COL4A2, ITGA6, COL4A6, COL4A1, TNC, APOL1, APP, SPARCL1, ADH1B, ALDH3A2, MAOB, and AOX1.

Text mining of the figure suggests these Homo sapiens genes: KRT4, RECK, COL14A1, LAMC2, MYH11, TPX2, FST, PLAUR, PTHLH, PRNP, MPI, PLAU, APP, CXCL12, CLU, DPT, PREP, CFD, PTN, GAST, CHST2, TFRC, SPARCL1, ALDH3A2, TNC, AOX1, ADH1B
